Pathway figure: Balance between H19 and let-7 expression controls the reprogramming of non-CSCs into CSCs
Paper: Propagation and Maintenance of Cancer Stem Cells: A Major Influence of the Long Non-Coding RNA H19. Clément Lecerf, et al. Cells. 2020 Dec;9(12):2613. PMC7762009, F2
Automatic matches of the figure's words to Mus musculus gene names (unchecked): H19, Hif1a, Pdk1

Caption: The balance between H19 and let-7 expression controls the reprogramming of non-CSCs into CSCs. (A) Under hypoxic conditions HIF-1α expression is enhanced. Combined with the sponging of let-7 by H19, this leads to the enhanced expression of PDK1, which will in turn promote glycogenesis and expression of stemness phenotype []. (B) In breast and lung cancers, H19 enhances the expression of the reprogramming factor LIN28 through the sponging of let-7 and miR-196b respectively [,]. (C) In breast cancer, the activation of the Wnt signaling pathway increases miR-146a production, which in turn promotes let-7 expression and so, the inhibition of reprogramming factors [,].
